# hsa-miR-320c

Organism: Homo sapiens
Source: miRTarBase
Content: experimentally tested microRNA to target interactions; genes are those of the organism named

Repressed targets with strong evidence (7):
- NOD2 (nucleotide binding oligomerization domain containing 2): Luciferase reporter assay, qRT-PCR, Western blot; PMID 26752466
- XBP1 (X-box binding protein 1): Chromatin immunoprecipitation, Microarray, qRT-PCR, Western blot; PMID 28052011
- SMARCC1 (SWI/SNF related BAF chromatin remodeling complex subunit C1): Immunohistochemistry, Microarray, qRT-PCR, Western blot, Immunocytochemistry, Luciferase reporter assay; PMID 23799850
- PRDM1 (PR/SET domain 1): Chromatin immunoprecipitation, Microarray, qRT-PCR, Western blot; PMID 28052011
- GNAI1 (G protein subunit alpha i1): Luciferase reporter assay, Western blot, Immunohistochemical (IHC) staining; PMID 23691483
- EZH2 (enhancer of zeste 2 polycomb repressive complex 2 subunit): Chromatin immunoprecipitation, Microarray, qRT-PCR, Western blot; PMID 28052011
- IRF4 (interferon regulatory factor 4): Chromatin immunoprecipitation, Microarray, qRT-PCR, Western blot; PMID 28052011

Weak evidence from CLASH, PMID 23622248 (24):
AGO1 ATG7 ATXN7L3B AXIN1 CYCS DYRK1B EDC3 EIF3C H2AC18 ITSN2 LDHA LSM14A MT-CO3 MT-ND1 PCDHA2 RARG RHOA SCRN1 SEC14L1 SNRPA TSPYL1 TTL TUBB VDAC1

Weak evidence from HITS-CLIP, PMID 19536157 (6):
- EIF2B5 (eukaryotic translation initiation factor 2B subunit epsilon)
- HSPA4L (heat shock protein family A (Hsp70) member 4 like)
- NQO2 (N-ribosyldihydronicotinamide:quinone dehydrogenase 2)
- PCMTD1 (protein-L-isoaspartate (D-aspartate) O-methyltransferase domain containing 1)
- RPS6KA1 (ribosomal protein S6 kinase A1)
- SWAP70 (switching B cell complex subunit SWAP70)

Weak evidence from HITS-CLIP, PMID 23313552 (2):
- SEC24A (SEC24 homolog A, COPII component)
- SRCAP (Snf2 related CREBBP activator protein)

Weak evidence from HITS-CLIP, PMID 23706177 (1):
- ABCA2 (ATP binding cassette subfamily A member 2)

Weak evidence from HITS-CLIP, PMID 23824327 (10):
- ARL3 (ARF like GTPase 3)
- C2CD2 (C2 calcium dependent domain containing 2)
- FAM117B (family with sequence similarity 117 member B)
- MAK16 (MAK16 homolog)
- ORMDL2 (ORMDL sphingolipid biosynthesis regulator 2)
- TENT5B (terminal nucleotidyltransferase 5B)
- TMEM43 (transmembrane protein 43)
- TP73 (tumor protein p73)
- VPS13D (vacuolar protein sorting 13 homolog D)
- VPS45 (vacuolar protein sorting 45 homolog)

Weak evidence from HITS-CLIP, PMID 28735896 (1):
- THRB (thyroid hormone receptor beta)

Weak evidence from Microarray, qRT-PCR, PMID 26930277 (1):
- THBS1 (thrombospondin 1)

Weak evidence from PAR-CLIP, HITS-CLIP, PMID 21572407 (1):
ULK1

Weak evidence from PAR-CLIP, PMID 20371350 (4):
ASB6, CRK, MRPS18B, TNRC6C

Weak evidence from PAR-CLIP, PMID 21572407 (10):
AIMP1 ARF1 FBXO28 GTPBP2 MAPK1IP1L RIMOC1 SRSF7 YIPF6 YOD1 ZNF267

Weak evidence from PAR-CLIP, PMID 22012620 (5):
SF3A3, SHLD1, PNN, ZNF451, ZNF148

Weak evidence from PAR-CLIP, PMID 22100165 (6):
- ACP3 (acid phosphatase 3)
- ACTBL2 (actin beta like 2)
- CKS1B (CDC28 protein kinase regulatory subunit 1B)
- CREBRF (CREB3 regulatory factor)
- EIF2A (eukaryotic translation initiation factor 2A)
- SYNM (synemin)

Weak evidence from PAR-CLIP, PMID 22291592 (3):
ITPRIPL2, SLC25A12, TAL1

Weak evidence from PAR-CLIP, PMID 23446348 (6):
- KLHL15 (kelch like family member 15)
- TPD52 (tumor protein D52)
- SYNCRIP (synaptotagmin binding cytoplasmic RNA interacting protein)
- NPM3 (nucleophosmin/nucleoplasmin 3)
- FBXL13 (F-box and leucine rich repeat protein 13)
- MTRNR2L6 (MT-RNR2 like 6 (pseudogene))

Weak evidence from PAR-CLIP, PMID 23592263 (11):
- SLC38A2 (solute carrier family 38 member 2)
- MAX (MYC associated transcriptional regulator X)
- ARL10 (ARF like GTPase 10)
- TASOR2 (transcription activation suppressor family member 2)
- GXYLT1 (glucoside xylosyltransferase 1)
- ARID5B (AT-rich interaction domain 5B)
- ZNF275 (zinc finger protein 275)
- ZBTB33 (zinc finger and BTB domain containing 33)
- SEMA7A (semaphorin 7A (JohnMiltonHagen blood group))
- BCL7B (BAF chromatin remodeling complex subunit BCL7B)
- IGF2 (insulin like growth factor 2)

Weak evidence from PAR-CLIP, PMID 23708386 (1):
- CTRC (chymotrypsin C)

Weak evidence from PAR-CLIP, PMID 24398324 (1):
DCTN5

Weak evidence from PAR-CLIP, PMID 26701625 (4):
ADD1, MCL1, PFN1, RBPJ

Weak evidence from PAR-CLIP, PMID 27292025 (4):
- ABHD12 (abhydrolase domain containing 12, lysophospholipase)
- MDK (midkine)
- MTRNR2L8 (MT-RNR2 like 8 (pseudogene))
- ZNF394 (zinc finger protein 394)
